2,3-bisphosphoglycerate-dependent phosphoglycerate mutase (gene GPMA, UniProt Q1JL20, HMDBP13251); also called BPG-dependent PGAM, PGAM, Phosphoglyceromutase, dPGM

Organism: Streptococcus pyogenes MGAS9429
EC: 5.4.2.11
Specific function: Catalyzes the interconversion of 2-phosphoglycerate and 3-phosphoglycerate.
Domains: PGAM (PF00300)

Pathways:
Biosynthesis of amino acids (map01230); Biosynthesis of secondary metabolites (map01110); Carbon metabolism (map01200); Glycine, serine and threonine metabolism (map00260); glycolysis; Glycolysis / Gluconeogenesis (map00010); Methane metabolism (map00680); Microbial metabolism in diverse environments (map01120)

Gene Ontology:
Biological process: gluconeogenesis; glycolysis
Molecular function: 2,3-bisphosphoglycerate-dependent phosphoglycerate mutase activity

References:
PMID 16636287